SCGB3A1 (secretoglobin, family 3A, member 1)
Signalling relations curated in SPIKE. Organism: Homo sapiens.

- Interacts with: RUNX1T1 (IP) [PMID 17353931]; BRF2 (IP) [PMID 17353931]; ATG12 (IP) [PMID 17353931]; CLEC3B (IP) [PMID 17353931]; TMBIM4 (IP) [PMID 17353931]; CDK5RAP3 (IP) [PMID 17353931]